# dehydroepiandrosterone:NAD+ oxidoreductase
KEGG reaction R09957

## Equation
Dehydroepiandrosterone + NAD+ <=> 5-Androstene-3,17-dione + NADH + H+

## Compounds
* NAD+ (C00003, C21H28N7O14P2)
* NADH (C00004, C21H29N7O14P2)
* H+ (C00080, H)
* Dehydroepiandrosterone (C01227, C19H28O2)
* 5-Androstene-3,17-dione (C20252, C19H26O2)

## Substrate-product pairs
* NAD+ / NADH (RC00001)
* Dehydroepiandrosterone / 5-Androstene-3,17-dione (RC00144)

## Pathways
* Steroid degradation (map00984)
* Microbial metabolism in diverse environments (map01120)

## Enzymes
* 3(or 17)beta-hydroxysteroid dehydrogenase (EC 1.1.1.51)

## Orthologs
* 3(or 17)beta-hydroxysteroid dehydrogenase (K05296)
